psmd7 (ZFIN:ZDB-GENE-030131-5541)
Organism: Danio rerio
Type: Gene Ontology causal activity model

Annotated activities:
- psmd7 acts causally upstream of or within cranial skeletal system development [PMID 28450118]
- psmd7 acts causally upstream of or within central nervous system morphogenesis [PMID 20040115]